EC 3.2.1.21: beta-glucosidase (BRENDA) (part 16 of 32)
Reaction: Hydrolysis of terminal, non-reducing beta-D-glucosyl residues with release of beta-D-glucose

Protein in uncultured bacterium: Q3HXC2 [Feng 2009]; D5KX75 [Fang 2010]
Substrates and products in uncultured bacterium: 4-nitrophenyl beta-D-cellobioside + H2O -> 4-nitrophenol + cellobiose (low activity) [Feng 2009]; 4-nitrophenyl beta-D-glucopyranoside + H2O -> 4-nitrophenol + D-glucopyranose [Feng 2009, Fang 2010]; 4-nitrophenyl beta-D-xylopyranoside + H2O -> 4-nitrophenol + beta-D-xylopyranose (low activity) [Feng 2009]; cellobiose + H2O -> 2 beta-D-glucose (low activity) [Feng 2009]; cellotetraose + 3 H2O -> 4 beta-D-glucose (low activity) [Feng 2009]; cellotriose + H2O -> 3 D-glucose (low activity) [Feng 2009]; no hydrolysis of xylan, cellopentaose, cellohexaose, and carboxymethylcellulose [Feng 2009]; cellobiose + H2O -> 2 beta-D-glucose [Fang 2010]
Metals and ions in uncultured bacterium: Ca2+ (124% relative activity at 5 mM) [Feng 2009]; Co2+ (129% relative activity at 5 mM) [Feng 2009]; Fe2+ (107% relative activity at 5 mM) [Feng 2009]; Mg2+ (106% relative activity at 5 mM) [Feng 2009]; Mn2+ (108% relative activity at 5 mM) [Feng 2009]; not stimulated by Zn2+, Li+, Fe3+, and K+ [Feng 2009]; Ca2+ (stimulates activity) [Fang 2010]; Cu2+ (inhibits activity) [Fang 2010]; K+ (stimulates activity) [Fang 2010]; Mg2+ (stimulates activity) [Fang 2010]; NaCl (loss 86% of its activity in the presence of 500 mM NaCl) [Fang 2010]
Activators (+) in uncultured bacterium: D-glucose (at concentrations lower than 400 mM) [Fang 2010]
Inhibitors (-) in uncultured bacterium: Cr3+ (42% residual activity at 5 mM) [Feng 2009]; Cu2+ (86% residual activity at 5 mM) [Feng 2009]; EDTA (effective inhibitor, 32% residual activity at 5 mM) [Feng 2009]; D-glucose (at concentrations higher than 400 mM) [Fang 2010]; ethanol [Fang 2010]; SDS [Fang 2010]
Ki in uncultured bacterium: 1000 mM for D-glucose (pH 6.5, 40°C) [Fang 2010]
KM in uncultured bacterium: 0.39 mM for 4-nitrophenyl beta-D-glucopyranoside (pH 6.5, 40°C) [Fang 2010]; 20.4 mM for cellobiose (pH 6.5, 40°C) [Fang 2010]
Specific activity in uncultured bacterium: 2.91 µmol/min/mg (crude extract) [Feng 2009]; 46.3 µmol/min/mg (purified enzyme) [Feng 2009]
Variants in uncultured bacterium: D772A (the mutant shows less than 1/10000 activity of the wild type enzyme) [Feng 2009]
Subunits in uncultured bacterium: dimer (native-PAGE shows Bgl1A in the form of a monomer and dimer) [Fang 2010]; monomer (native-PAGE shows Bgl1A in the form of a monomer and dimer) [Fang 2010]
Molecular weight in uncultured bacterium: 100000 Da (SDS-PAGE) [Feng 2009]; 101000 Da (calculated from amino acid sequence) [Feng 2009]; 49900 Da (calculated from cDNA) [Fang 2010]; 51000 Da (SDS-PAGE) [Fang 2010]
pH optimum in uncultured bacterium: 6.5 [Feng 2009]; 6.5 (optimal pH) [Fang 2010]
pH range in uncultured bacterium: 5.5-7.5 [Fang 2010]
Temperature optimum in uncultured bacterium: 40 °C [Feng 2009]; 40 °C (optimal temperature) [Fang 2010]
Temperature range in uncultured bacterium: 15-55 °C [Fang 2010]
pH stability in uncultured bacterium: 3-10 (about 60% activity at pH 3.0, about 80% activity at pH 4.0, the enzyme is stable at pH 5.0-9.0, activity drops sharply at pH 10.0) [Feng 2009]; 6-9 [Fang 2010]
Thermal stability in uncultured bacterium: 10-50 °C (the enzyme is stable from 10-30°C, about 75% activity at 40°C, about 30% activity at 50°C, almost inactive at 50°C) [Feng 2009]; 15 °C (the enzyme is stable at temperatures lower than 15°C, as it retains 70% of the original activity after incubation at pH 7.5 and 15°C for 1 h) [Fang 2010]
Cloning in uncultured bacterium: expressed in Escherichia coli BL21(DE3) cells [Feng 2009]; expressed in Escherichia coli [Fang 2010]
Purification in uncultured bacterium: Ni-NTA column chromatography and Mono Q column chromatography [Feng 2009]
Names used in uncultured bacterium: Umbgl3B [Feng 2009]; beta-glucosidase [Fang 2010]; BGL1A [Fang 2010]

Protein in Acetivibrio thermocellus: studied in [Kadam 1988, Ait 1982, Wiseman 1982, Ait 1979]; bglA (P26208) [Tozakidis 2016]
Natural substrates and products in Acetivibrio thermocellus: 2-O-beta-D-glucopyranosyl-D-glucopyranose + H2O -> beta-D-glucose + D-glucose (low activity) [Ait 1982]; 2-O-beta-D-glucopyranosyl-D-glucopyranose + H2O -> beta-D-glucose + D-glucose (sophorose) [Ait 1982]; 3-O-beta-D-glucopyranosyl-D-glucopyranose + H2O -> beta-D-glucose + D-glucose (laminaribiose) [Ait 1982]; 4-O-beta-D-galactopyranosyl-D-glucose + H2O -> beta-D-galactose + D-glucose (low activity) [Ait 1982]; 4-O-beta-D-galactopyranosyl-D-glucose + H2O -> beta-D-galactose + D-glucose (lactose) [Ait 1982]; 4-O-beta-D-glucopyranosyl-D-glucose + H2O -> beta-D-glucose + D-glucose (cellobiose) [Ait 1982, Wiseman 1982, Ait 1979]; 6-O-beta-D-glucopyranosyl-D-glucose + H2O -> beta-D-glucose + D-glucose (low activity) [Ait 1982]; 6-O-beta-D-glucopyranosyl-D-glucose + H2O -> beta-D-glucose + D-glucose (gentiobiose) [Ait 1982]; cellopentaose + 4 H2O -> 5 D-glucose [Ait 1982]; cellotetraose + 3 H2O -> 4 D-glucose [Ait 1982]; cellotriose + 2 H2O -> 3 D-glucose [Ait 1982]; laminaritriose + 2 H2O -> 3 D-glucose [Ait 1982]
Substrates and products in Acetivibrio thermocellus: 4-methylumbelliferyl-beta-D-glucoside + H2O -> 4-methylumbelliferone + beta-D-glucose [Kadam 1988]; (2-hydroxymethylphenyl)-beta-D-glucopyranoside + H2O -> 2-hydroxymethylphenol + beta-D-glucose (salicin) [Ait 1982]; 4-nitrophenyl beta-D-galactoside + H2O -> 4-nitrophenol + beta-D-galactose [Ait 1982]; 4-nitrophenyl beta-D-glucopyranoside + H2O -> 4-nitrophenol + D-glucopyranose [Ait 1982, Wiseman 1982, Ait 1979, Tozakidis 2016]; 4-nitrophenyl beta-D-xylopyranoside + H2O -> 4-nitrophenol + beta-D-xylose [Ait 1982]; cellobiose + H2O -> 2 beta-D-glucose [Ait 1982, Wiseman 1982]; phenyl-beta-D-glucoside + H2O -> phenol + beta-D-glucose (low activity) [Ait 1982]; 4-nitrophenyl beta-D-xylopyranoside + H2O -> 4-nitrophenol + beta-D-xylose (low activity) [Wiseman 1982]; methyl-beta-D-glucoside + H2O -> beta-D-glucose + methanol [Wiseman 1982]; filter paper + H2O -> ? (low activity) [Tozakidis 2016]
Inhibitors (-) in Acetivibrio thermocellus: beta-D-glucose (competitive inhibition, Ki: 135 mM) [Ait 1982]; D-glucono-1,5-lactone (competitive inhibition, Ki: 0.01 mM) [Ait 1982]; Hg2+ (complete inactivation at 0.1 mM) [Ait 1982]; iodoacetoamide (complete inhibition at 10 mM) [Ait 1982]; p-chloromercuribenzoic acid (53% inhibition at 0.5 mM) [Ait 1982]; Tris (54% inhibition at 10 mM) [Ait 1982]; beta-D-glucose [Wiseman 1982]
KM in Acetivibrio thermocellus: 2.6 mM for 4-nitrophenyl-beta-D-glucopyranoside [Ait 1982]; 83 mM for cellobiose [Ait 1982, Wiseman 1982]; 2.1 mM for 4-nitrophenyl-beta-D-glucopyranoside [Wiseman 1982]
Specific activity in Acetivibrio thermocellus: 127 µmol/min/mg [Ait 1982]; 113.3 µmol/min/mg [Ait 1979]
Localisation in Acetivibrio thermocellus: cell associated [Ait 1982]; periplasmic space [Ait 1979]; cell surface [Tozakidis 2016]
Source tissue in Acetivibrio thermocellus: cell culture [Ait 1982, Wiseman 1982, Ait 1979]
Molecular weight in Acetivibrio thermocellus: 43000 Da (gel filtration) [Ait 1982]; 50000 Da [Wiseman 1982]; 50000 Da (SDS-PAGE) [Ait 1979]
pH optimum in Acetivibrio thermocellus: 6-6.5 [Ait 1982]; 6 [Wiseman 1982, Ait 1979]
Temperature optimum in Acetivibrio thermocellus: 65 °C [Wiseman 1982, Ait 1979]; 60 °C [Tozakidis 2016]
Thermal stability in Acetivibrio thermocellus: 68 °C (half-life: 62.5 min) [Ait 1982]; 60 °C [Wiseman 1982]
Storage in Acetivibrio thermocellus: 4°C or -20°C without loss of activity for 1 year [Ait 1982]
Cloning in Acetivibrio thermocellus: gene identification in Escherichia coli [Kadam 1988]; expressed in Pseudomonas putida KT2440 [Tozakidis 2016]
Purification in Acetivibrio thermocellus: to homogeneity, chromatography techniques [Ait 1982, Ait 1979]
Names used in Acetivibrio thermocellus: BglA [Tozakidis 2016]

Protein in thermophilic anaerobic bacterium: thermophilic anaerobic gram-negative bacterium [Patchett 1987]
Natural substrates and products in thermophilic anaerobic bacterium: 2-O-beta-D-glucopyranosyl-D-glucopyranose + H2O -> beta-D-glucose + D-glucose (sophorose) [Patchett 1987]; 4-O-beta-D-galactopyranosyl-D-glucose + H2O -> beta-D-galactose + D-glucose (lactose) [Patchett 1987]; 4-O-beta-D-glucopyranosyl-D-glucose + H2O <=> beta-D-glucose + D-glucose (cellobiose; product: additional product: cellotriose by transglycosylation activity) [Patchett 1987]; 4-O-beta-D-glucopyranosyl-D-glucose + H2O <=> beta-D-glucose + D-glucose (transglycolsylation reaction, yielding alcohol-beta-glucosides in the presence of alcohols; product: additional product: cellotriose by transglycosylation activity) [Patchett 1987]; 6-O-beta-D-glucopyranosyl-D-glucose + H2O -> beta-D-glucose + D-glucose (low activity) [Patchett 1987]; 6-O-beta-D-glucopyranosyl-D-glucose + H2O -> beta-D-glucose + D-glucose (gentiobiose) [Patchett 1987]; laminarin + H2O -> beta-D-glucose + ? (low activity) [Patchett 1987]
Substrates and products in thermophilic anaerobic bacterium: (2-hydroxymethylphenyl)-beta-D-glucopyranoside + H2O -> 2-hydroxymethylphenol + beta-D-glucose (low activity) [Patchett 1987]; (2-hydroxymethylphenyl)-beta-D-glucopyranoside + H2O -> 2-hydroxymethylphenol + beta-D-glucose (salicin) [Patchett 1987]; 2-nitrophenyl beta-D-galactopyranoside + H2O -> 2-nitrophenol + beta-D-galactopyranose [Patchett 1987]; 2-nitrophenyl beta-D-glucopyranoside + H2O -> 2-nitrophenol + D-glucopyranose [Patchett 1987]; 4-nitrophenyl beta-D-glucopyranoside + H2O -> 4-nitrophenol + D-glucopyranose (best substrate) [Patchett 1987]; 4-nitrophenyl beta-D-xylopyranoside + H2O -> 4-nitrophenol + beta-D-xylose (low activity) [Patchett 1987]; cellobiose + H2O -> 2 beta-D-glucose [Patchett 1987]; esculin + H2O -> beta-D-glucose + 6,7-dihydroxycoumarin [Patchett 1987]; phenyl-beta-D-glucoside + H2O -> phenol + beta-D-glucose (low activity) [Patchett 1987]
Metals and ions in thermophilic anaerobic bacterium: Br- (slight activation at 5 mM) [Patchett 1987]; I- (40% activation at 5 mM) [Patchett 1987]
Activators (+) in thermophilic anaerobic bacterium: 2-mercaptoethanol (30% stimulation at 1 mM) [Patchett 1987]; Cysteine hydrochloride (slight activation at 5 mM) [Patchett 1987]; dithiothreitol (slight activation at 1 mM) [Patchett 1987]; EDTA (slight activation at 5 mM) [Patchett 1987]; glycerol (25% stimulation at 10%, w/v) [Patchett 1987]
Inhibitors (-) in thermophilic anaerobic bacterium: Ag+ (complete inhibition at 1 mM) [Patchett 1987]; Al3+ (strong inhibition at 1 mM) [Patchett 1987]; Ba2+ (slight inhibition at 1 mM) [Patchett 1987]; Ca2+ (slight inhibition at 1 mM) [Patchett 1987]; Cd2+ (strong inhibition at 1 mM) [Patchett 1987]; Co2+ (nearly complete inhibition at 1 mM) [Patchett 1987]; Cu2+ (complete inhibition at 1 mM) [Patchett 1987]; ethanol (20% inhibition at 5%, w/v) [Patchett 1987]; Hg2+ (complete inhibition at 1 mM) [Patchett 1987]; Mn2+ (slight inhibition at 1 mM) [Patchett 1987]; Ni2+ (strong inhibition at 1 mM) [Patchett 1987]; p-chloromercuribenzene sulfonic acid (nearly complete inhibition at 1 mM) [Patchett 1987]; SDS (87% inhibition at 1%, w/v) [Patchett 1987]; Tris (inhibitory effect) [Patchett 1987]; Triton X-100 (25% inhibition at 1%, w/v) [Patchett 1987]
KM in thermophilic anaerobic bacterium: 0.15 mM for 4-nitrophenyl-beta-D-glucopyranoside [Patchett 1987]; 0.73 mM for cellobiose [Patchett 1987]
Specific activity in thermophilic anaerobic bacterium: 149 µmol/min/mg [Patchett 1987]
Localisation in thermophilic anaerobic bacterium: cell associated [Patchett 1987]
Source tissue in thermophilic anaerobic bacterium: cell culture [Patchett 1987]
Post-translational modification in thermophilic anaerobic bacterium: glycoprotein [Patchett 1987]
Subunits in thermophilic anaerobic bacterium: monomer (1 * 43000-50000, SDS-PAGE) [Patchett 1987]
Molecular weight in thermophilic anaerobic bacterium: 43000-50000 Da (gel filtration, SDS-PAGE) [Patchett 1987]
pH optimum in thermophilic anaerobic bacterium: 6.2 [Patchett 1987]
Thermal stability in thermophilic anaerobic bacterium: 75 °C (half-life: 130 min at pH 7.0) [Patchett 1987]
Stability in thermophilic anaerobic bacterium: glycerol most effective in stabilizing [Patchett 1987]; sensitive against repeated thawing and freezing [Patchett 1987]
Storage in thermophilic anaerobic bacterium: 4°C, 1-2% loss of activity per week [Patchett 1987]
Purification in thermophilic anaerobic bacterium: to homogeneity, chromatography steps, preparative gel electrophoresis [Patchett 1987]

Protein in Acremonium persicinum: studied in [Pitson 1997]
Natural substrates and products in Acremonium persicinum: 2-O-beta-D-glucopyranosyl-D-glucopyranose + H2O -> beta-D-glucose + D-glucose (sophorose) [Pitson 1997]; 3-O-beta-D-glucopyranosyl-D-glucopyranose + H2O <=> beta-D-glucose + D-glucose (laminaribiose) [Pitson 1997]; 3-O-beta-D-glucopyranosyl-D-glucopyranose + H2O <=> beta-D-glucose + D-glucose (high activity on short oligosaccharides, decreasing activity for higher oligosaccharides, transglycosylation reaction) [Pitson 1997]; 4-O-beta-D-glucopyranosyl-D-glucose + H2O -> beta-D-glucose + D-glucose (cellobiose) [Pitson 1997]; 4-O-beta-D-glucopyranosyl-D-glucose + H2O -> beta-D-glucose + D-glucose (high activity on short oligosaccharides, decreasing activity for higher oligosaccharides) [Pitson 1997]; 6-O-beta-D-glucopyranosyl-D-glucose + H2O <=> beta-D-glucose + D-glucose (gentiobiose) [Pitson 1997]; 6-O-beta-D-glucopyranosyl-D-glucose + H2O <=> beta-D-glucose + D-glucose (transglycosylation reaction) [Pitson 1997]; celloheptaose + 6 H2O -> 7 D-glucopyranose (low activity) [Pitson 1997]; cellohexaose + 5 H2O -> 6 D-glucose (low activity) [Pitson 1997]; cellopentaose + 4 H2O -> 5 D-glucose [Pitson 1997]; cellotetraose + 3 H2O -> 4 D-glucose [Pitson 1997]; cellotriose + 2 H2O -> 3 D-glucose [Pitson 1997]; laminariheptaose + 6 H2O -> 7 beta-D-glucose [Pitson 1997]; laminarihexaose + 5 H2O -> 6 D-glucose [Pitson 1997]; laminaripentaose + 4 H2O -> 5 D-glucose [Pitson 1997]; laminaritetraose + 3 H2O -> 4 D-glucose [Pitson 1997]; laminaritriose + 2 H2O -> 3 D-glucose [Pitson 1997]
Substrates and products in Acremonium persicinum: 2-nitrophenyl beta-D-glucopyranoside + H2O -> 2-nitrophenol + D-glucopyranose [Pitson 1997]; 4-methylumbelliferyl-beta-D-glucoside + H2O -> 4-methylumbelliferone + beta-D-glucose [Pitson 1997]; 4-nitrophenyl beta-cellobioside + 2 H2O -> 4-nitrophenol + 2 beta-D-glucose (very low activity) [Pitson 1997]; 4-nitrophenyl beta-D-glucopyranoside + H2O -> 4-nitrophenol + D-glucopyranose (implicated in beta-glucan degradation through synergistic action with beta-glucanases) [Pitson 1997]; 4-nitrophenyl beta-D-xylopyranoside + H2O -> 4-nitrophenol + beta-D-xylose (very low activity) [Pitson 1997]; cellobiose + H2O -> 2 beta-D-glucose [Pitson 1997]; gentiobiose + H2O -> 2 beta-D-glucose [Pitson 1997]; laminaribiose + H2O -> 2 beta-D-glucose [Pitson 1997]; phenyl-beta-D-glucoside + H2O -> phenol + beta-D-glucose (low activity) [Pitson 1997]
Metals and ions in Acremonium persicinum: Mg2+ (slight activation at 1 mM) [Pitson 1997]; Sn2+ (slight activation at 1 mM) [Pitson 1997]
Inhibitors (-) in Acremonium persicinum: 2-Hydroxy-5-nitrobenzyl bromide (strong inhibition at 10 mM) [Pitson 1997]; beta-D-glucose (competitive inhibition, Ki: 0.35 mM) [Pitson 1997]; Cu2+ (slight inhibition at 1 mM) [Pitson 1997]; D-glucono-1,5-lactone (competitive inhibition, Ki: 0.005 mM) [Pitson 1997]; dicyclohexyl carbodiimide (nearly complete inhibition at 10 mM) [Pitson 1997]; Hg2+ (slight inhibition at 1 mM) [Pitson 1997]; KMnO4 (92.7% inhibition at 1 mM) [Pitson 1997]; N-Acetylimidazole (strong inhibition at 10 mM) [Pitson 1997]; N-bromosuccinimide (complete inhibition at 1 mM) [Pitson 1997]; N-ethyl-5-phenylisoxazolium-3'-sulfonate (nearly complete inhibition at 2 mM) [Pitson 1997]; Zn2+ (56% inhibition at 1 mM) [Pitson 1997]
KM in Acremonium persicinum: 0.3 mM for 4-nitrophenyl-beta-D-glucopyranoside [Pitson 1997]; 0.63 mM for laminaribiose [Pitson 1997]; 0.7 mM for gentiobiose [Pitson 1997]; 0.91 mM for cellobiose [Pitson 1997]
kcat in Acremonium persicinum: 640 s-1 for 4-nitrophenyl-beta-D-glucopyranoside [Pitson 1997]
Specific activity in Acremonium persicinum: 255 µmol/min/mg [Pitson 1997]
Localisation in Acremonium persicinum: extracellular [Pitson 1997]
Source tissue in Acremonium persicinum: cell culture [Pitson 1997]
Subunits in Acremonium persicinum: monomer (1 * 128000, SDS-PAGE) [Pitson 1997]
Molecular weight in Acremonium persicinum: 128000 Da (SDS-PAGE, gel filtration) [Pitson 1997]
pH optimum in Acremonium persicinum: 5.5 [Pitson 1997]
Purification in Acremonium persicinum: to homogeneity, chromatography steps [Pitson 1997]

Protein in Pseudomonas sp.: studied in [Yang 2004]
Substrates and products in Pseudomonas sp.: apigenin-7-beta-D-glucopyranoside + H2O -> apigenin + beta-D-glucose [Yang 2004]; arbutin + H2O -> beta-D-glucose + 4-hydroxyphenol [Yang 2004]; daidzein 7-O-(6-O-malonyl-beta-D-glucoside) + H2O -> daidzein + 6-O-malonyl-beta-D-glucopyranose [Yang 2004]; daidzein-7-O-beta-D-glucopyranoside + H2O -> daidzein + beta-D-glucose [Yang 2004]; esculin + H2O -> beta-D-glucose + esculetin [Yang 2004]; genistein-7-O-beta-D-glucopyranoside + H2O -> genistein + beta-D-glucose [Yang 2004]; genistein-7-O-beta-D-glucosyl-6''-O-malonate + H2O -> genistein + 6-O-malonyl-beta-D-glucose [Yang 2004]; p-nitrophenyl-beta-D-galactopyranoside + H2O -> p-nitrophenol + beta-D-galactose [Yang 2004]; p-nitrophenyl-beta-D-glucopyranoside + H2O -> p-nitrophenol + beta-D-glucose [Yang 2004]; p-nitrophenyl-beta-D-mannopyranoside + H2O -> p-nitrophenol + beta-D-mannose [Yang 2004]; salicin + H2O -> beta-D-glucose + salicylic alcohol [Yang 2004]
Activators (+) in Pseudomonas sp.: beta-mercaptoethanol (1 mM, slight activation) [Yang 2004]; dithioerythritol (1 mM, slight activation) [Yang 2004]; dithiothreitol (1 mM, slight activation) [Yang 2004]
Inhibitors (-) in Pseudomonas sp.: AgNO3 (1 mM, 88% inhibition) [Yang 2004]; D-glucose [Yang 2004]; glucono-delta-lactone [Yang 2004]; HgCl2 (1 mM, 94% inhibition) [Yang 2004]; iodoacetic acid (1 mM, 92% inhibition) [Yang 2004]; N-ethylmaleimide (1 mM, complete inhibition) [Yang 2004]; p-chloromercuribenzoate (1 mM, complete inhibition) [Yang 2004]
Ki in Pseudomonas sp.: 23 mM for glucono-delta-lactone (40°C, pH 6.0, vs. genistein-7-O-beta-D-glucopyranoside) [Yang 2004]; 84 mM for D-glucose (40°C, pH 6.0, vs. genistein-7-O-beta-D-glucopyranoside) [Yang 2004]
kcat in Pseudomonas sp.: 0.32 s-1 for p-nitrophenyl-beta-D-mannopyranoside (40°C, pH 6.0) [Yang 2004]; 0.62 s-1 for p-nitrophenyl-beta-D-galactopyranoside (40°C, pH 6.0) [Yang 2004]; 0.87 s-1 for p-nitrophenyl-beta-D-glucopyranoside (40°C, pH 6.0) [Yang 2004]; 1.06 s-1 for arbutin (40°C, pH 6.0) [Yang 2004]; 1.32 s-1 for Salicin (40°C, pH 6.0) [Yang 2004]; 1.57 s-1 for esculin (40°C, pH 6.0) [Yang 2004]; 2.39 s-1 for daidzein 7-O-(6-O-malonyl-beta-D-glucoside) (40°C, pH 6.0) [Yang 2004]; 2.68 s-1 for genistein-7-beta-D-glucosyl-6''-O-malonate (40°C, pH 6.0) [Yang 2004]; 3.92 s-1 for apigenin-7-O-beta-D-glucopyranoside (40°C, pH 6.0) [Yang 2004]; 5.12 s-1 for daidzein-7-beta-D-glucopyranoside (40°C, pH 6.0) [Yang 2004]; 5.31 s-1 for genistein-7-beta-D-glucopyranoside (40°C, pH 6.0) [Yang 2004]
Specific activity in Pseudomonas sp.: 1485 µmol/min/mg [Yang 2004]
Subunits in Pseudomonas sp.: monomer (1 * 33000, SDS-PAGE) [Yang 2004]
Molecular weight in Pseudomonas sp.: 32000 Da (gel filtration) [Yang 2004]; 33000 Da (1 * 33000, SDS-PAGE) [Yang 2004]
pH optimum in Pseudomonas sp.: 6 [Yang 2004]
pH range in Pseudomonas sp.: 3.5-8.5 (approx. 60% of maxim activity at pH 4.0, approx. 70% of maximal activity at pH 8.0) [Yang 2004]
Temperature optimum in Pseudomonas sp.: 40 °C [Yang 2004]
Temperature range in Pseudomonas sp.: 20-70 °C (approx. 60% of maximal activity at 20°C, approx. 10% of maximal activity at 65%) [Yang 2004]
pI in Pseudomonas sp.: 4.9 (isoelectric focusing) [Yang 2004]
pH stability in Pseudomonas sp.: 3.5-8.5 (approx. 30% loss of activity after 2 h at pH 3.5 and 30°C, approx. 20% loss of activity after 2 h at pH 8.5 and 30°C) [Yang 2004]
Thermal stability in Pseudomonas sp.: 30 °C (no loss of activity after 30 min) [Yang 2004]; 40 °C (approx. 20% loss of activity after 30 min) [Yang 2004]; 50 °C (approx. 56% loss of activity after 30 min) [Yang 2004]; 60 °C (approx. 95% loss of activity after 30 min) [Yang 2004]
Purification in Pseudomonas sp.: ammonium sulfate, Sephadex G-100, DEAE-Sepharose,CL-6B, DEAE-Sephacel [Yang 2004]
Names used in Pseudomonas sp.: ICHG [Yang 2004]

Protein in Aspergillus aculeatus: studied in [Murao 1988, Decker 2000, Singhania 2013]; P48825 [Tokuhiro 2008]
Natural substrates and products in Aspergillus aculeatus: 4-O-beta-D-glucopyranosyl-D-glucose + H2O -> beta-D-glucose + D-glucose (cellobiose) [Murao 1988]; 4-O-beta-D-glucopyranosyl-D-glucose + H2O -> beta-D-glucose + D-glucose (low activity for beta-glucosidase 3) [Murao 1988]; cellohexaose + 5 H2O -> 6 D-glucose (low activity for beta-glucosidase 3) [Murao 1988]; cellopentaose + 4 H2O -> 5 D-glucose (low activity for beta-glucosidase 3) [Murao 1988]; cellotetraose + 3 H2O -> 4 D-glucose (low activity for beta-glucosidase 3) [Murao 1988]; cellotriose + 2 H2O -> 3 D-glucose (low activity for beta-glucosidase 3) [Murao 1988]; insoluble cellooligosaccharaide + H2O -> beta-D-glucose + ? (beta-glucosidase 3 less active) [Murao 1988]; cellobiose + H2O -> 2 beta-D-glucose [Singhania 2013]
Substrates and products in Aspergillus aculeatus: (2-hydroxymethylphenyl)-beta-D-glucopyranoside + H2O -> 2-hydroxymethylphenol + beta-D-glucose (salicin) [Murao 1988]; (2-hydroxymethylphenyl)-beta-D-glucopyranoside + H2O -> 2-hydroxymethylphenol + beta-D-glucose (lower activity for beta-glucosidase 3) [Murao 1988]; 4-nitrophenyl beta-D-glucopyranoside + H2O -> 4-nitrophenol + D-glucopyranose [Murao 1988]; methyl-beta-D-glucoside + H2O -> beta-D-glucose + methanol (low activity for beta-glucosidase 3) [Murao 1988]; methylumbelliferyl-beta-D-glucopyranoside + H2O -> methylumbelliferone + beta-D-glucose [Murao 1988]; p-nitrophenyl-beta-D-glucopyranoside + H2O -> p-nitrophenol + beta-D-glucose [Decker 2000]
Inhibitors (-) in Aspergillus aculeatus: D-glucose [Decker 2000]; p-nitrophenyl-beta-D-glucopyranoside (strong substrate inhibition above 0.5 mM) [Decker 2000]
Ki in Aspergillus aculeatus: 3.7 mM for D-glucose (30°C, pH 5.0) [Decker 2000]
KM in Aspergillus aculeatus: 0.23 mM for p-nitrophenyl-beta-D-glucopyranoside (30°C, pH 4.6) [Decker 2000]
Source tissue in Aspergillus aculeatus: commercial preparation [Murao 1988]
Post-translational modification in Aspergillus aculeatus: glycoprotein [Murao 1988]
Variants in Aspergillus aculeatus: construction of a lactic-acid producing Saccharomyces cerevisiae strain expressing isoform Bgl1 on cell surface by fusing the mature protein to the C-terminal half region of alpha-agglutinin. Strain is able to grow on cellobiose and glucose minimal medium at the same rate. The maximum rate of L-lactate production on cellobiose is 2.8 g per l and similar to that on glucose [Tokuhiro 2008]
Subunits in Aspergillus aculeatus: x * 93000, SDS-PAGE [Decker 2000]
Molecular weight in Aspergillus aculeatus: 132000 Da (beta-glucosidase 2, gel filtration) [Murao 1988]; 133000 Da (beta-glucosidase 1, gel filtration) [Murao 1988]; 136000 Da (beta-glucosidase 3, gel filtration) [Murao 1988]; 93000 Da (x * 93000, SDS-PAGE) [Decker 2000]
pH optimum in Aspergillus aculeatus: 3 (beta-glucosidase 3) [Murao 1988]; 4.5 (beta-glucosidases 1 and 2) [Murao 1988]; 5 [Decker 2000]
Temperature optimum in Aspergillus aculeatus: 55 °C (beta-glucosidase 1) [Murao 1988]; 60 °C (beta-glucosidase 2) [Murao 1988]; 65 °C (beta-glucosidase 3) [Murao 1988]; 65 °C [Decker 2000]
pI in Aspergillus aculeatus: 4.7 (isoelectric focusing) [Decker 2000]
pH stability in Aspergillus aculeatus: 2.5-6 (stable within, beta-glucosidase 3) [Murao 1988]; 3-7 (stable within, beta-glucosidase 2) [Murao 1988]; 3.5-7 (stable within, beta-glucosidase 1) [Murao 1988]
Thermal stability in Aspergillus aculeatus: 50 °C (stable up to, beta-glucosidases 1 and 2) [Murao 1988]; 60 °C (stable up to, beta-glucosidase 3) [Murao 1988]
Cloning in Aspergillus aculeatus: expression in lactic-acid producing Saccharomyces cerevisiae strain, expression on cell surface by fusing the mature protein to the C-terminal half region of alpha-agglutinin [Tokuhiro 2008]; expressed in Trichoderma reesei [Singhania 2013]
Purification in Aspergillus aculeatus: further purification of a cellulase preparation, chromatography steps, to homogeneity [Murao 1988]
Application in Aspergillus aculeatus: synthesis (construction of a lactic-acid producing Saccharomyces cerevisiae strain expressing isoform Bgl1 on cell surface by fusing the mature protein to the C-terminal half region of alpha-agglutinin. Strain is able to grow on cellobiose and glucose minimal medium at the same rate. The maximum rate of L-lactate production on cellobiose is 2.8 g per l and similar to that on glucose) [Tokuhiro 2008]; industry (beta-glucosidase is a key enzyme involved in sugar-enzyme platform for fuel ethanol production from lignocellulosic biomass) [Singhania 2013]
Names used in Aspergillus aculeatus: A1 [Decker 2000]; BGL1 [Tokuhiro 2008]; beta-D-glucoside glucohydrolase [Singhania 2013]; Bgl [Singhania 2013]

Protein in Citrus sinensis: var. Valencia [Cameron 2001]; Sicilian sweet orange, a variety known as blood orange: Tarocco [Barbagallo 2007]
Natural substrates and products in Citrus sinensis: arbutin + H2O -> 4-hydroxyphenol + beta-D-glucose (104% of activity with p-nitrophenyl-beta-D-glucopyranoside) [Cameron 2001]; cellobiose + H2O -> 2 beta-D-glucose (609% of activity with p-nitrophenyl-beta-D-glucopyranoside) [Cameron 2001]; gentiobiose + H2O -> 2 beta-D-glucose (483% of activity with p-nitrophenyl-beta-D-glucopyranoside) [Cameron 2001]; hesperetin 7-O-beta-glucopyranoside + H2O -> hesperetin + beta-D-glucose (199% of activity with p-nitrophenyl-beta-D-glucopyranoside) [Cameron 2001]; hesperitin-dihydrochalcon 7-O-beta-D-glucopyranoside + H2O -> hesperitin-dihydrochalcon + beta-D-glucose (91% of activity with p-nitrophenyl-beta-D-glucopyranoside) [Cameron 2001]; laminaribiose + H2O -> 2 beta-D-glucose (519% of activity with p-nitrophenyl-beta-D-glucopyranoside) [Cameron 2001]; mandelonitrile-beta-D-glucopyranoside + H2O -> mandelonitrile + beta-D-glucose (trivial name prunasin, 309% of activity with p-nitrophenyl-beta-D-glucopyranoside) [Cameron 2001]; salicin + H2O -> beta-D-glucose + ? (390% of activity with p-nitrophenyl-beta-D-glucopyranoside) [Cameron 2001]; sinigrin + H2O -> beta-D-glucose + ? (325% of activity with p-nitrophenyl-beta-D-glucopyranoside) [Cameron 2001]; sophorose + H2O -> 2 beta-D-glucose (430% of activity with p-nitrophenyl-beta-D-glucopyranoside) [Cameron 2001]; cyanidin-3-O-beta-D-glucoside + H2O -> cyanidin + beta-D-glucose (the enzyme is involved in anthocyanin metabolism, overview) [Barbagallo 2007]
Substrates and products in Citrus sinensis: 4-nitrophenyl alpha-D-glucopyranoside + H2O -> 4-nitrophenol + D-glucose (7% of activity with p-nitrophenyl-beta-D-glucopyranoside) [Cameron 2001]; naringenin-7-beta-glucopyranoside + H2O -> naringenin + beta-D-glucose (138% of activity with p-nitrophenyl-beta-D-glucopyranoside) [Cameron 2001]; p-nitrophenyl-alpha-D-arabinofuranoside + H2O -> p-nitrophenol + alpha-D-arabinose (3.7% of activity with p-nitrophenyl-beta-D-glucopyranoside) [Cameron 2001]; p-nitrophenyl-alpha-D-mannopyranoside + H2O -> p-nitrophenol + alpha-D-mannose (1.1% of activity with p-nitrophenyl-beta-D-glucopyranoside) [Cameron 2001]; p-nitrophenyl-alpha-D-rhamnopyranoside + H2O -> p-nitrophenol + alpha-D-rhamnose (1.9% of activity with p-nitrophenyl-beta-D-glucopyranoside) [Cameron 2001]; p-nitrophenyl-beta-D-fucopyranoside + H2O -> p-nitrophenol + beta-D-fucose (13.5% of activity with p-nitrophenyl-beta-D-glucopyranoside) [Cameron 2001]; p-nitrophenyl-beta-D-glucopyranoside + H2O -> p-nitrophenol + beta-D-glucose [Cameron 2001]; p-nitrophenyl-beta-D-xylopyranoside + H2O -> p-nitrophenol + beta-D-xylose (1.9% of activity with p-nitrophenyl-beta-D-glucopyranoside) [Cameron 2001]; 4-nitrophenyl beta-D-glucopyranoside + H2O -> 4-nitrophenol + beta-D-glucose [Barbagallo 2007]; cyanidin-3-O-beta-D-glucoside + H2O -> cyanidin + beta-D-glucose [Barbagallo 2007]
Inhibitors (-) in Citrus sinensis: beta-D-glucose (5 mM, approx. 50% inhibition, 100 mM, almost complete inhibition) [Cameron 2001]; gluconolactone (10 mM, 91% inhibition, 1 mM, 70% inhibition) [Cameron 2001]; D-glucose (competitive inhibition) [Barbagallo 2007]; no inhibition by fructose and ethanol [Barbagallo 2007]
Ki in Citrus sinensis: 30.8 mM for D-glucose (pH 4.0, 30°C) [Barbagallo 2007]
KM in Citrus sinensis: 0.12 mM for p-nitrophenyl-beta-D-glucopyranose (40°C, pH 5.0) [Cameron 2001]; 0.267 mM for 4-nitrophenyl-beta-D-glucopyranoside (pH 4.0, 30°C) [Barbagallo 2007]
Specific activity in Citrus sinensis: 1.13 µmol/min/mg [Cameron 2001]; determination of the anthocyanin content of fruits at different stages of ripening, overview [Barbagallo 2007]
Source tissue in Citrus sinensis: fruit [Cameron 2001]; fruit (juice and pulp) [Barbagallo 2007]
Subunits in Citrus sinensis: x * 64000, SDS-PAGE [Cameron 2001]; x * 65000 + x * 55000, SDS-PAGE [Barbagallo 2007]
Molecular weight in Citrus sinensis: 64000 Da (x * 64000, SDS-PAGE) [Cameron 2001]; 55000 Da (x * 65000 + x * 55000, SDS-PAGE) [Barbagallo 2007]; 65000 Da (x * 65000 + x * 55000, SDS-PAGE) [Barbagallo 2007]
pH optimum in Citrus sinensis: 4.5-5.5 [Cameron 2001]; 5 [Barbagallo 2007]
pH range in Citrus sinensis: 3-7 (approx. 20% of maximal activity at pH 3.5, approx. 40% of maximal activity at pH 7.0) [Cameron 2001]; 2.5-8 [Barbagallo 2007]
Temperature optimum in Citrus sinensis: 40-45 °C [Cameron 2001]; 65 °C [Barbagallo 2007]
Temperature range in Citrus sinensis: 30-60 °C (approx. 70% of maximal activity at 30°C, approx. 13% of maximal activity at 60°C) [Cameron 2001]; 21-90 °C [Barbagallo 2007]
Purification in Citrus sinensis: DEAE-Sephacel, CM-Sepharose, Superdex, Toyopearl [Cameron 2001]; native enzyme partially from juice of ripe fruits by ammonium sulfate fractionation [Barbagallo 2007]

References:
[Pitson 1997] Pitson, S.M.; Seviour, R.J.; McDougall, B.M. Purification and characterization of an extracellular beta-glucosidase from the filamentous fungus Acremonium persicinum and its probable role in beta-glucan degradation (1997), Enzyme Microb. Technol., 21, 182-190.
[Murao 1988] Murao, S.; Sakamoto, R.; Arai, M. Cellulases of Aspergillus aculeatus (1988), Methods Enzymol., 160, 274-299.
[Kadam 1988] Kadam, S.; Demain, A.L. Molecular cloning of a gene for a thermostable beta-glucosidase from Clostridium thermocellum into Escherichia coli (1988), Enzyme Microb. Technol., 10, 9-13.
[Patchett 1987] Patchett, M.L.; Daniel, R.M.; Morgan, H.W. Purification and properties of a stable beta-glucosidase from an extremely thermophilic anaerobic bacterium (1987), Biochem. J., 243, 779-787.
[Ait 1982] Ait, N.; Creuzet, N.; Cattaneo, J. Properties of beta-glucosidase purified from Clostridium thermocellum (1982), J. Gen. Microbiol., 128, 569-577.
[Wiseman 1982] Wiseman, A. Fungal and other beta-D-glucosidases - their properties and applications (1982), Enzyme Microb. Technol., 4, 73-78.
[Ait 1979] Ait, N.; Creuzet, N.; Cattaneo, J. Characterization and purification of thermostable beta-glucosidase from Clostridium thermocellum (1979), Biochem. Biophys. Res. Commun., 90, 537-546.
[Decker 2000] Decker, C.H.; Visser, J.; Schreier, P. beta-Glucosidases from five black Aspergillus species: Study of their physico-chemical and biocatalytic properties (2000), J. Agric. Food Chem., 48, 4929-4936.
[Cameron 2001] Cameron, R.G.; Manthey, J.A.; Baker, R.A.; Grohmann, K. Purification and characterization of a beta-glucosidase from Citrus sinensis var. Valencia fruit tissue (2001), J. Agric. Food Chem., 49, 4457-4462.
[Yang 2004] Yang, L.; Ning, Z.S.; Shi, C.Z.; Chang, Z.Y.; Huan, L.Y. Purification and characterization of an isoflavone-conjugates-hydrolyzing beta-glucosidase from endophytic bacterium (2004), J. Agric. Food Chem., 52, 1940-1944.
[Barbagallo 2007] Barbagallo, R.N.; Palmeri, R.; Fabiano, S.; Rapisarda, P.; Spagna, G. Characteristic of beta-glucosidase from Sicilian blood oranges in relation to anthocyanin degradation (2007), Enzyme Microb. Technol., 41, 570-575.
[Tokuhiro 2008] Tokuhiro, K.; Ishida, N.; Kondo, A.; Takahashi, H. Lactic fermentation of cellobiose by a yeast strain displaying beta-glucosidase on the cell surface (2008), Appl. Microbiol. Biotechnol., 79, 481-488.
[Feng 2009] Feng, Y.; Duan, C.J.; Liu, L.; Tang, J.L.; Feng, J.X. Properties of a metagenome-derived beta-glucosidase from the contents of rabbit cecum (2009), Biosci. Biotechnol. Biochem., 73, 1470-1473.
[Fang 2010] Fang, Z.; Fang, W.; Liu, J.; Hong, Y.; Peng, H.; Zhang, X.; Sun, B.; Xiao, Y. Cloning and characterization of a beta-glucosidase from marine microbial metagenome with excellent glucose tolerance (2010), J. Microbiol. Biotechnol., 20, 1351-1358.
[Singhania 2013] Singhania, R.R.; Patel, A.K.; Sukumaran, R.K.; Larroche, C.; Pandey, A. Role and significance of beta-glucosidases in the hydrolysis of cellulose for bioethanol production (2013), Biores. Technol., 127, 500-507.
[Tozakidis 2016] Tozakidis, I.E.; Brossette, T.; Lenz, F.; Maas, R.M.; Jose, J. Proof of concept for the simplified breakdown of cellulose by combining Pseudomonas putida strains with surface displayed thermophilic endocellulase, exocellulase and beta-glucosidase (2016), Microb. Cell Fact., 15, 103 .